# quinone-modifying oxidoreductase, subunit QmoA
KEGG ortholog K16885
Symbol: qmoA

Functional classification
- KEGG Orthology (KO) > Not Included in Pathway or Brite > Unclassified: metabolism > Energy metabolism

Cross-references
- COG: COG1148

References
- Falkenby LG et al. Quantitative proteomics of Chlorobaculum tepidum: insights into the sulfur metabolism of a phototrophic green sulfur bacterium. FEMS Microbiol Lett 323:142-50 (2011) PMID:22092713
- Gregersen LH et al. Mechanisms and evolution of oxidative sulfur metabolism in green sulfur bacteria. Front Microbiol 2:116 (2011) PMID:21833341
